A biochemical reaction

Equation
Theophylline + NADPH + H+ + Oxygen <=> 1-Methylxanthine + NADP+ + Formaldehyde + H2O

Compounds
* H2O (C00001, H2O)
* NADPH (C00005, C21H30N7O17P3)
* NADP+ (C00006, C21H29N7O17P3)
* Oxygen (C00007, O2)
* Formaldehyde (C00067, CH2O)
* H+ (C00080, H)
* Theophylline (C07130, C7H8N4O2)
* 1-Methylxanthine (C16358, C6H6N4O2)

Substrate-product pairs
* NADPH / NADP+ (RC00001)
* Theophylline / 1-Methylxanthine (RC00334)
* Formaldehyde / Theophylline (RC01797)

Pathways
* Caffeine metabolism (map00232)
* Metabolic pathways (map01100)
* Biosynthesis of secondary metabolites (map01110)
* Microbial metabolism in diverse environments (map01120)

This reaction is theophylline:oxygen oxidoreductase (N3-demethylating).
KEGG reaction R07976

Enzymes
* methylxanthine N3-demethylase (EC 1.14.13.179)

Orthologs
* methylxanthine N3-demethylase (ndmB, K21723)
